Kinase: TEC (tec protein tyrosine kinase)
Organism: Homo sapiens
Source: PhosphoSitePlus kinase-substrate dataset
Notation: residue and position, then seven residues on each side, with modifiable residues in lower case

Substrates (6):
- BMX (BMX non-receptor tyrosine kinase): Y216 SSTSLAQyDSNSKKI (in vitro)
- BTK (Bruton tyrosine kinase): Y223 LKKVVALyDyMPMNA in SH3_1 (in vitro)
- FGF2 (fibroblast growth factor 2): Y82 KGVCANRyLAMKEDG in FGF (in vitro)
- ITK (IL2 inducible T cell kinase): Y180 ETVVIALyDyQtNDP in SH3_1 (in vitro)
- PTPN18 (protein tyrosine phosphatase non-receptor type 18): Y389 sAEEAPLysKVtPRA (in vivo); Y303 LQNASPHyQNIKENC (in vivo); Y281 AVQTEEQyRFLYHTV in Y_phosphatase (in vivo); Y354 GHAMADTyAVVQKRG (in vivo)
- TEC (tec protein tyrosine kinase): Y206 RLERGQEyLILEKND in SH3_1 (in vitro)
